Corticotropin
KEGG compound C02017
Also called: Adrenocorticotropic hormone; ACTH

## Properties
  Sequence: Ser Tyr Ser Met Glu His Phe Arg Trp Gly Lys Pro Val Gly Lys Lys Arg Arg Pro Val Lys Val Tyr Pro Asn Gly Ala Glu Asp Glu Ser Ala Glu Ala Phe Pro Leu Glu Phe
  Type: Peptide
  Organism: Homo sapiens

## Pathways
  Hormone signaling (map04081)

## Networks
  Neuroactive ligand signaling (nt06544)

## Classification
  Compounds with biological roles > Hormones and transmitters > Peptide hormones > Corticotropin
  Bioactive peptides > Pituitary hormones > Proopiomelanocortin-derived peptide

## Comment
  Same as: D00146

## Cross-references
  CAS: 9002-60-2
  PubChem: 5112
  ChEBI: 3892
  NIKKAJI: J388.225J
